Ligand: CDHR5
Organism: Homo sapiens
Protein name: Cadherin-related family member 5

Receptors in cell-cell communication lists:
- CDHR2 (Cadherin-related family member 2): listed by NicheNet v1; predicted